A drug

## Properties
- Formula: C6H11N3O4
- Exact mass: 189.0750
- Mol weight: 189.17

## Efficacy
- Antineoplastic, Antimetabolite

## Targets
- RRM1

## Pathways of the targets
- Purine metabolism (hsa00230)
- Pyrimidine metabolism (hsa00240)

## Class
- Neuropsychiatric agent
- DG01595  Cholinesterase inhibitor
- DG01593  Acetylcholinesterase inhibitor

The drug described above: Caracemide (USAN)
KEGG drug D03378

## Classification
- Drug groups > Neuropsychiatric agent > DG01595  Cholinesterase inhibitor > DG01593  Acetylcholinesterase inhibitor
- Target-based classification of drugs > Enzymes > Oxidoreductases (EC1) > Ribonucleoside-diphosphate reductase > RRM1

## Cross-references
- CAS: 81424-67-1
- PubChem: 17397525
- LigandBox: D03378
- J-GLOBAL: J264.603J
